AZD9496
Gallus gallus, Comparative Toxicogenomics Database, MeSH C000604573

Interactions in context:
- AZD9496 inhibits the reaction [Genistein results in increased expression of ESR1 mRNA] (PMID 34363818)
- AZD9496 inhibits the reaction [Genistein results in increased expression of HMOX1 mRNA] (PMID 34363818)
- AZD9496 inhibits the reaction [Genistein results in increased expression of NFE2L2 mRNA] (PMID 34363818)
- AZD9496 inhibits the reaction [Genistein results in increased expression of NQO1 mRNA] (PMID 34363818)

Effects on cell and tissue processes:
- AZD9496 inhibits the reaction [[Genistein affects reactive oxygen species metabolic process] which results in decreased abundance of Reactive Oxygen Species], in Granulosa Cells, Cells, Cultured, Intracellular Space (PMID 34363818)
